KAT7: pathway-derived functional interactions
Reactome functional interaction network. Organism: Homo sapiens.

- KAT7 acts on [catalysis] H3C1.
- KAT7 inhibits (-) and is acted on by [activation, expression control, inhibition] AR.
- KAT7 is acted on by [expression control] CEBPA, CREB1, NR3C1, YY1.
- KAT7 is functionally linked, without direction, to [same complex] ING4, ING5, JADE1, MEAF6.